Reaction: Phosphatidylethanolamine(16:0/18:2(9Z,12Z)) + CoA = 1-hexadecanoyl-sn-glycero-3-phosphoethanolamine + (9Z,12Z)-octadecadienoyl-CoA
Not balanced or not checked.
Compounds:
- Phosphatidylethanolamine(16:0/18:2(9Z,12Z)) (MNXM1093849; biggM:pe160182n6)
- CoA (MNXM727276; chebi:57287), C21H32N7O16P3S, charge -4, SMILES CC(C)(COP(=O)([O-])OP(=O)([O-])OC[C@H]1O[C@@H](N2C=NC3=C2N=CN=C3N)[C@H](O)[C@@H]1OP(=O)([O-])[O-])[C@@H](O)C(=O)NCCC(=O)NCCS
- 1-hexadecanoyl-sn-glycero-3-phosphoethanolamine (MNXM32511; chebi:73004), C21H44NO7P, charge 0, SMILES CCCCCCCCCCCCCCCC(=O)OC[C@@H](O)COP(=O)([O-])OCC[NH3+]
- (9Z,12Z)-octadecadienoyl-CoA (MNXM735506; chebi:57383), C39H62N7O17P3S, charge -4, SMILES CCCCC/C=C\C/C=C\CCCCCCCC(=O)SCCNC(=O)CCNC(=O)[C@H](O)C(C)(C)COP(=O)([O-])OP(=O)([O-])OC[C@H]1O[C@@H](N2C=NC3=C2N=CN=C3N)[C@H](O)[C@@H]1OP(=O)([O-])[O-]

The same reaction in each source database:
- BiGG: Coenzyme A + Phosphatidylethanolamine(16:0/18:2(9Z,12Z)) = Linoleic coenzyme A + 1-Acyl-sn-glycero-3-phosphoethanolamine (n-C16:0)

Names: 2-lysophosphatidylethanolamine O-acyl transferase (16:0/18:2(9Z,12Z))

Source identifiers: BiGG LPEAT_PALM_LNA_sn2_c
MetaNetX MNXR159421
